Reaction: H+ + NADPH + O2 + 8,8a-Deoxyoleandolide <-> H2O + NADP+ + Oleandolide (SABIO-RK)
Pathways: Biosynthesis of 12-, 14- and 16-membered macrolides; Biosynthesis of secondary metabolites; Metabolic pathways
KEGG Reaction: R06454